SPO14 (SGD:S000001739)
Organism: Saccharomyces cerevisiae S288C
Type: Gene Ontology causal activity model

Annotated activities:
- SPO14 has D-type glycerophospholipase activity [PMID 11514437]
- SPO14 acts in phospholipid metabolic process [PMID 8576189]
- SPO14 acts in ascospore-type prospore assembly [PMID 16554438]
- SPO14 acts in cell morphogenesis involved in conjugation with cellular fusion [PMID 12702348]
- SPO14 has phosphatidylinositol-3-phosphate binding [PMID 11557775]
Other statements:
- SPO14 (located in endosome) [PMID 10848624]
- SPO14 (located in nucleus) [PMID 21954159]
- SPO14 (located in prospore membrane) [PMID 9693364]